Curated chemical-gene interactions, Comparative Toxicogenomics Database
Organism: Homo sapiens

The compound results in increased expression of mRNA:
- CCL2, CXCL8, TNF (PMID 23333790)
- CYP1A2, CYP3A4 (PMID 18602459)
- CYP1A1 (PMID 27853106)
- NFE2L2 (PMID 26862668)

The compound analog results in decreased phosphorylation of protein:
- AKT1, MAPK1, MAPK3, STAT3 (PMID 30871965)

The compound results in increased phosphorylation of protein:
- EGFR, MAPK1, MAPK3 (PMID 33814511)

The compound analog results in increased cleavage of protein:
- CASP3, PARP1 (PMID 30871965)

The compound results in decreased activity of protein:
- CASP3 (PMID 16699520)
- DHODH (PMID 10658902)

The compound results in increased activity of protein:
- CASP8 (PMID 20138029)
- TRPV3 (PMID 29658714)

The compound affects the localization of protein:
- AHR (PMID 27853106)

The compound analog results in increased expression of protein:
- BAX (PMID 30871965)

The compound analog results in decreased expression of protein:
- BCL2 (PMID 30871965)

The compound affects the activity of protein:
- TOP2B (PMID 33760604)

Interactions in context:
- Acetylcysteine inhibits the reaction [the compound analog results in decreased phosphorylation of AKT1 protein] (PMID 30871965)
- GSK690693 promotes the reaction [the compound analog results in decreased phosphorylation of AKT1 protein] (PMID 30871965)
- FR 180204 promotes the reaction [the compound analog results in decreased expression of BCL2 protein] (PMID 30871965)
- GSK690693 promotes the reaction [the compound analog results in decreased expression of BCL2 protein] (PMID 30871965)
- pyrazolanthrone inhibits the reaction [the compound analog results in decreased expression of BCL2 protein] (PMID 30871965)
- SB 203580 inhibits the reaction [the compound analog results in decreased expression of BCL2 protein] (PMID 30871965)
- Acetylcysteine inhibits the reaction [the compound analog results in increased cleavage of CASP3 protein] (PMID 30871965)
- FR 180204 promotes the reaction [the compound analog results in increased cleavage of CASP3 protein] (PMID 30871965)
- GSK690693 promotes the reaction [the compound analog results in increased cleavage of CASP3 protein] (PMID 30871965)
- pyrazolanthrone inhibits the reaction [the compound analog results in increased cleavage of CASP3 protein] (PMID 30871965)
- SB 203580 inhibits the reaction [the compound analog results in increased cleavage of CASP3 protein] (PMID 30871965)
- [S-Nitrosoglutathione binds to CBR1 protein] inhibits the reaction [CBR1 protein results in increased metabolism of the compound] (PMID 23295225)
- CYP1A1 protein results in increased abundance of the compound (PMID 16243959)
- CYP1A2 protein results in increased abundance of the compound (PMID 16243959)
- CYP1B1 protein results in increased abundance of the compound (PMID 16243959)
- CYP2B6 protein results in increased abundance of the compound (PMID 16243959)
- CYP2C18 protein results in increased abundance of the compound (PMID 16243959)
- CYP2C19 protein results in increased abundance of the compound (PMID 16243959)
- CYP2C8 protein results in increased abundance of the compound (PMID 16243959)
- CYP2C9 protein results in increased abundance of the compound (PMID 16243959)
- CYP2D6 protein results in increased abundance of the compound (PMID 16243959)
- CYP2E1 protein results in increased abundance of the compound (PMID 16243959)
- CYP3A4 protein results in increased abundance of the compound (PMID 16243959)
- CYP3A5 protein results in increased abundance of the compound (PMID 16243959)
- CYP3A7 protein results in increased abundance of the compound (PMID 16243959)
- CYP4A11 protein results in increased abundance of the compound (PMID 16243959)
- the compound inhibits the reaction [[[DCXR protein co-treated with NAD] results in increased reduction of Diacetyl] which results in increased chemical synthesis of Acetoin] (PMID 28595002)
- DCXR protein results in increased metabolism of the compound (PMID 28595002)
- the compound promotes the reaction [1,2-naphthoquinone results in increased phosphorylation of EGFR protein] (PMID 33814511)
- 4-((3-bromophenyl)amino)-6,7-dimethoxyquinazoline inhibits the reaction [the compound promotes the reaction [1,2-naphthoquinone results in increased phosphorylation of EGFR protein]] (PMID 33814511)
- quinone promotes the reaction [the compound results in increased phosphorylation of EGFR protein] (PMID 33814511)
- [1,2-naphthoquinone co-treated with the compound] results in increased phosphorylation of MAPK1 protein (PMID 33814511)
- 4-((3-bromophenyl)amino)-6,7-dimethoxyquinazoline inhibits the reaction [[1,2-naphthoquinone co-treated with the compound] results in increased phosphorylation of MAPK1 protein] (PMID 33814511)
- Acetylcysteine inhibits the reaction [the compound analog results in decreased phosphorylation of MAPK1 protein] (PMID 30871965)
- FR 180204 promotes the reaction [the compound analog results in decreased phosphorylation of MAPK1 protein] (PMID 30871965)
- [1,2-naphthoquinone co-treated with the compound] results in increased phosphorylation of MAPK3 protein (PMID 33814511)
- 4-((3-bromophenyl)amino)-6,7-dimethoxyquinazoline inhibits the reaction [[1,2-naphthoquinone co-treated with the compound] results in increased phosphorylation of MAPK3 protein] (PMID 33814511)
- Acetylcysteine inhibits the reaction [the compound analog results in decreased phosphorylation of MAPK3 protein] (PMID 30871965)
- FR 180204 promotes the reaction [the compound analog results in decreased phosphorylation of MAPK3 protein] (PMID 30871965)
- Acetylcysteine inhibits the reaction [the compound analog results in increased cleavage of PARP1 protein] (PMID 30871965)
- FR 180204 promotes the reaction [the compound analog results in increased cleavage of PARP1 protein] (PMID 30871965)
- GSK690693 promotes the reaction [the compound analog results in increased cleavage of PARP1 protein] (PMID 30871965)
- pyrazolanthrone inhibits the reaction [the compound analog results in increased cleavage of PARP1 protein] (PMID 30871965)
- SB 203580 inhibits the reaction [the compound analog results in increased cleavage of PARP1 protein] (PMID 30871965)
- 1,2-naphthoquinone promotes the reaction [the compound results in increased metabolism of and results in decreased activity of PTPN1 protein] (PMID 33814511)
- the compound results in increased metabolism of and results in decreased activity of PTPN1 protein (PMID 33814511)
- Acetylcysteine inhibits the reaction [the compound analog results in decreased phosphorylation of STAT3 protein] (PMID 30871965)
- FR 180204 promotes the reaction [the compound analog results in decreased phosphorylation of STAT3 protein] (PMID 30871965)
- GSK690693 promotes the reaction [the compound analog results in decreased phosphorylation of STAT3 protein] (PMID 30871965)
- pyrazolanthrone inhibits the reaction [the compound analog results in decreased phosphorylation of STAT3 protein] (PMID 30871965)
- SB 203580 inhibits the reaction [the compound analog results in decreased phosphorylation of STAT3 protein] (PMID 30871965)
- the compound binds to and results in decreased activity of TOP2A protein (PMID 22218491)

Effects on cell and tissue processes:
- the compound results in increased apoptotic DNA fragmentation, in Neurons, Cell Line, Tumor (PMID 29108775)
- the compound analog results in increased apoptotic process, in A549 Cells (PMID 30871965)
- Acetylcysteine inhibits the reaction [the compound analog results in increased apoptotic process], in A549 Cells (PMID 30871965)
- the compound analog results in increased cell death, in Lung, Cell Line, Tumor (PMID 30871965)
- the compound results in increased cell death, in K562 Cells (PMID 19255723)
- the compound results in decreased cell growth, in Neurons, Cell Line, Tumor (PMID 29108775)
- benzyloxycarbonylleucyl-leucyl-leucine aldehyde promotes the reaction [the compound results in decreased cell growth], in Neurons, Cell Line, Tumor (PMID 29108775)
- the compound affects cellular metabolic process, in Epithelial Cells, Cell Line, Tumor (PMID 33814511)
- [the compound co-treated with 1,2-naphthoquinone] results in decreased cellular metabolic process, in Epithelial Cells, Cell Line, Tumor (PMID 33814511)
- [the compound affects the activity of TOP2B protein] which results in increased cellular response to DNA damage stimulus (PMID 33760604)
- [the compound results in increased DNA topoisomerase type II (double strand cut, ATP-hydrolyzing) activity] which results in increased cellular response to DNA damage stimulus (PMID 33760604)
- the compound results in increased DNA topoisomerase type II (double strand cut, ATP-hydrolyzing) activity (PMID 33760604)
- the compound analog results in increased reactive oxygen species biosynthetic process, in A549 Cells (PMID 30871965)
- the compound inhibits the reaction [Tetradecanoylphorbol Acetate results in increased reactive oxygen species biosynthetic process], in Endothelial Cells (PMID 10865939)
- the compound affects reactive oxygen species metabolic process, in Endothelial Cells, Cell Line (PMID 31953210)
- [the compound affects reactive oxygen species metabolic process] which results in increased abundance of Hydrogen Peroxide, in Endothelial Cells, Cell Line (PMID 31953210)
- the compound analog affects regulation of mitochondrial membrane potential, in A549 Cells (PMID 30871965)

Compound: 1,4-naphthoquinone (MeSH C035342)
